# C5a-C8y:*-*:C2b+N1a+O5a-C8x+N5x+O1a; C6a-C8y:O6a+*-*+C8x:C2b+O6a-C8x+O1a; N1a-N5x:*-C8x:C5a-C8y
KEGG reaction class RC02711 (atom-type changes at the reaction centre, the different atoms and the matched atoms)
